Candidate Homo sapiens genes, from OCR of the figure and alias matching: IGF1, IGF1R, TSC1, TSC2, RHEB, MTOR

Caption: Overview of the impact of CR on different nutritional pathways indicating how it promotes anti-cancer activity. Red arrows represent downregulation, while green arrows indicate upregulation. Created in https://BioRender.com (accessed on 18 January 2025)
Paper: Dietary Restrictions and Cancer Prevention: State of the Art. Greta Caprara, et al. Nutrients. 2025 Feb;17(3). PMC11820753, F3
Pathway figure: Impact of CR on different nutritional pathways indicating how it promotes anti-cancer activity
